hsa-miR-31
Organism: Homo sapiens
Identifier: MIMAT0000089

Regulation collected from pathway and interaction resources:
EZH2 (Histone-lysine N-methyltransferase EZH2) represses transcription of hsa-miR-31 [TransmiR; PMID 22264793, 22948084, 25341040, 25644061]
EMSY (BRCA2-interacting transcriptional repressor EMSY) represses transcription of hsa-miR-31 [TransmiR; PMID 24582497, 25927669]
ETS1 (Protein C-ets-1) represses transcription of hsa-miR-31 [ExTRI, NTNU.Curated, TransmiR; PMID 24582497, 25927669]
KDM5B (Lysine-specific demethylase 5B) activates (majority of sources) or inhibits hsa-miR-31 [ExTRI, TransmiR; PMID 24582497, 25927669]
BMI1 (Polycomb complex protein BMI-1) represses transcription of hsa-miR-31 [TransmiR; PMID 25737447]
BMP2 (Bone morphogenetic protein 2) induces transcription of hsa-miR-31 [TransmiR; PMID 19285018]
CEBPB (CCAAT/enhancer-binding protein beta) induces transcription of hsa-miR-31 [TransmiR; PMID 25229239]
ELK1 (ETS domain-containing protein Elk-1) induces transcription of hsa-miR-31 [TransmiR; PMID 26747707]
FOS (Protein c-Fos) induces transcription of hsa-miR-31 [TransmiR; PMID 27926494]
GATA2 (Endothelial transcription factor GATA-2) induces transcription of hsa-miR-31 [TransmiR; PMID 27926494]
HDAC3 (Histone deacetylase 3) represses transcription of hsa-miR-31 [TransmiR; PMID 25644061]
JUN (Transcription factor Jun) induces transcription of hsa-miR-31 [TransmiR; PMID 27926494]
KLF4 (Krueppel-like factor 4) induces transcription of hsa-miR-31 [TransmiR; PMID 27909734]
RUNX2 (Runt-related transcription factor 2) represses transcription of hsa-miR-31 [TransmiR; PMID 23517179]
SMAD3 (SMAD family member 3) induces transcription of hsa-miR-31 [TransmiR; PMID 25728779]
SOX4 (Transcription factor SOX-4) represses transcription of hsa-miR-31 [TransmiR; PMID 25644061]
SUZ12 (Polycomb protein SUZ12) represses transcription of hsa-miR-31 [TransmiR; PMID 22264793]
TNF (Tumor necrosis factor) induces transcription of hsa-miR-31 [TransmiR; PMID 19949084]
YY1 (Transcriptional repressor protein YY1) represses transcription of hsa-miR-31 [TransmiR; PMID 22264793]
ZBTB4 (Zinc finger and BTB domain-containing protein 4) represses transcription of hsa-miR-31 [TransmiR; PMID 26734997]